Lipid IV(A) biosynthesis in Maricaulis maris (strain MCS10) (Caulobacter maris)

Class: Glycolipid biosynthesis

Sub-pathway: lipid IV(A) from (3R)-3-hydroxytetradecanoyl-[acyl-carrier-protein] and UDP-N-acetyl-alpha-D-glucosamine
Step 6 of 6: Tetraacyldisaccharide 4'-kinase, gene lpxK (Mmar10_0632), UniProt Q0AS12, EC 2.7.1.130
  a lipid A disaccharide + ATP = a lipid IVA + ADP + H(+) [RHEA:67840]
  Function: Transfers the gamma-phosphate of ATP to the 4'-position of a tetraacyldisaccharide 1-phosphate intermediate (termed DS-1-P) to form tetraacyldisaccharide 1,4'-bis-phosphate (lipid IVA).
  Evidence for the pathway: by sequence model
